inositol pentaphosphate
Mammalia, Comparative Toxicogenomics Database, MeSH C013571

Interactions in context:
- IP6K1 protein affects the metabolism of inositol pentaphosphate (PMID 18355727)
- IP6K2 protein affects the metabolism of inositol pentaphosphate (PMID 18355727)
- IP6K3 protein affects the metabolism of inositol pentaphosphate (PMID 18355727)
